Organism: Homo sapiens
Modification: phosphorylation

Substrates and sites (the sources may list a subunit or partner of the modifying enzyme):
- IFIH1: Ser828 [PhosphoSite, REACH, SIGNOR, Sparser; PMID 25865883, 31379819, 33652597]

Enzyme: RIOK3
Protein name: Serine/threonine-protein kinase RIO3